Caption: Pathway functional enrichment of differentially expressed genes (DEGs) (a) and pathway of Proximal tubule bicarbonate reclamation (ko04964)(b). A, X axis represents enrichment factor. Y axis represents pathway name. The color indicates the q value (high: white, low: blue), the lower q value indicates the more significant enrichment. Point size indicates DEG number (The larger dots refer to larger amount). Rich Factor refers to the value of enrichment factor, which is the quotient of foreground value (the number of DEGs) and background value (total Gene amount). The larger the value, the more significant the enrichment. b, Pathways were mapped using the KEGG Mapper (http://www.genome.jp/kegg/mapper.html). Up-regulated DEGs are boxed in red, DEG ID numbers are shown outside the box in blue
Paper: Transcriptomic analysis of adaptive mechanisms in response to sudden salinity drop in the mud crab, Scylla paramamosain. Huan Wang, et al. BMC Genomics. 2018;19:421. PMC5984308, F6
Pathway figure: Pathway functional enrichment of differentially expressed genes (DEGs) (a) and pathway of Proximal tubule bicarbonate reclamation (ko04964)(b)
